HIST1H2AE: innate immunity interactions
Curated in InnateDB. Organism: Homo sapiens.

- HIST1H2AE interacts with BMI1 (physical association). coimmunoprecipitation, epithelial cell, prostate gland, PMID 24457600
- HIST1H2AE interacts with EZH2 (physical association). anti bait coimmunoprecipitation, epithelial cell, prostate gland, PMID 24457600; affinity chromatography technology, PMID 24457600